Data on one enzyme class from the literature (BRENDA)

Ameyama, M.; Shinagawa, E.; Matsushita, K.; Adachi, O. Solubilization, purification and properties of membrane-bound glycerol dehydrogenase from Gluconobacter industrius (1985), Agric. Biol. Chem., 49, 1001-1010.
Organisms: Gluconobacter oxydans, Gluconobacter oxydans IFO 3260
Substrates and products: adonitol + acceptor -> ? (42% of activity with glycerol) [Gluconobacter oxydans, Gluconobacter oxydans IFO 3260]; D-arabitol + acceptor -> ? (136% of activity with glycerol oxidation) [Gluconobacter oxydans, Gluconobacter oxydans IFO 3260]; D-mannitol + acceptor -> D-fructose + reduced acceptor (26% of activity with glycerol) [Gluconobacter oxydans]; D-sorbitol + acceptor -> L-sorbose + reduced acceptor (45% of acticvity with glycerol) [Gluconobacter oxydans, Gluconobacter oxydans IFO 3260]; galactitol + acceptor -> ? (i.e. dulcitol, 29% of activity with glycerol) [Gluconobacter oxydans]; glycerol + acceptor -> glycerone + reduced acceptor (2,6-dichlorophenolindophenol/phenazine methosulfate act as in vitro acceptor, broad specificity, no substrates are: xylitol, D-fructose, D-glucose, D-gluconate, 2-keto-D-gluconate, ethanol and acetaldehyde; product: i.e. dihydroxyacetone) [Gluconobacter oxydans, Gluconobacter oxydans IFO 3260]; meso-erythritol + acceptor -> ? (111% of activity with glycerol) [Gluconobacter oxydans, Gluconobacter oxydans IFO 3260]; propylene glycol + acceptor -> ? (54% of activity with glycerol) [Gluconobacter oxydans]
Cofactors: 2,6-dichlorophenolindophenol (acts in vitro as acceptor together with phenazine methosulfate) [Gluconobacter oxydans]; NAD+, NADP+ or molecular oxygen do not act as acceptors [Gluconobacter oxydans]; phenazine methosulfate (acts in vitro as acceptor together with 2,6-dichlorophenolindophenol, linked to electron-transport chain of the organism) [Gluconobacter oxydans]; pyrroloquinoline quinone (quinoprotein) [Gluconobacter oxydans]
Inhibitors (-): EDTA [Gluconobacter oxydans]
KM: 2.3 mM for glycerol (membrane fraction) [Gluconobacter oxydans]; 19 mM for meso-erythritol [Gluconobacter oxydans]; 22 mM for D-arabitol [Gluconobacter oxydans]; 34 mM for glycerol (solubilized enzyme) [Gluconobacter oxydans]
Specific activity: 52 µmol/min/mg [Gluconobacter oxydans]
Localisation: membrane [Gluconobacter oxydans]
pH optimum: 7.5-8 [Gluconobacter oxydans]
Temperature optimum: 25 °C [Gluconobacter oxydans]
pH stability: 8.5-10 (stable in the presence of glycerol and detergent) [Gluconobacter oxydans]
Stability: amphoteric detergents, such as dimethyldodecylamineoxide, lauroylsarcosine, dodecylsulfobetaine, lauroylbetaine are effective solubilizers [Gluconobacter oxydans]; dimethyldodecylamineoxide, 0.5%, stabilizes [Gluconobacter oxydans]; glycerol stabilizes [Gluconobacter oxydans]
Storage: -20°C, solubilized, stable for 6 months [Gluconobacter oxydans]; 2-4°C, diluted enzyme solution, stable for 2 weeks [Gluconobacter oxydans]

Matsushita, K.; Fujii, Y.; Ano, Y.; Toyama, H.; Shinjoh, M.; Tomiyama, N.; Miyazaki, T.; Sugisawa, T.; Hoshino, T.; Adachi, O. 5-Keto-D-gluconate production is catalyzed by a quinoprotein glycerol dehydrogenase, major polyol dehydrogenase, in Gluconobacter species (2003), Appl. Environ. Microbiol., 69, 1959-1966.
Organisms: Gluconobacter oxydans
Natural substrates and products: production of 5-keto-D-gluconate is solely dependent on enzyme
Substrates and products: D-arabitol + acceptor -> D-xylulose + reduced acceptor; D-gluconate + acceptor -> 5-keto-D-gluconate + reduced acceptor; D-mannitol + acceptor -> D-fructose + reduced acceptor; D-sorbitol + acceptor -> L-sorbose + reduced acceptor; glycerol + acceptor -> dihydroxyacetone + reduced acceptor; meso-erythritol + acceptor -> L-erythrulose + reduced acceptor; ribitol + acceptor -> ? + reduced acceptor
Cofactors: 2,6-dichlorophenolindophenol (acts in vitro as acceptor together with phenazine methosulfate)
Localisation: membrane (cytoplasmic membrane)
Variants: enzyme disruption mutant, oxidation activity against D-arabitol, D-sorbitol, D-mannitol, ribitol, meso-erythritol and glycerol are diminished
pH optimum: 5 (assay at)
pH range: 9 (about 50% of activity at pH 5.0)

Ichinose, H.; Kamiya, N.; Goto, M. Enzymatic redox cofactor regeneration in organic media: functionalization and application of glycerol dehydrogenase and soluble transhydrogenase in reverse micelles (2005), Biotechnol. Prog., 21, 1192-1197.
Organisms: Escherichia coli, Escherichia coli JM109
Substrates and products: glycerol + NAD+ -> dihydroxyacetone + NADH + H+ [Escherichia coli, Escherichia coli JM109]
Metals and ions: NH4+ (85% activation at 10 mM) [Escherichia coli]
pH optimum: 9.5 (in an aqueous buffer system) [Escherichia coli]; 10.5 (in reverse micelles) [Escherichia coli]
pH range: 6-11 [Escherichia coli]
Cloning: expression in Escherichia coli BL21 as His-tag fusion protein [Escherichia coli]
Purification: to homogeneity by Ni-affinity chromatography [Escherichia coli]

Michizoe, J.; Ichinose, H.; Kamiya, N.; Maruyama, T.; Goto, M. Functionalization of the cytochrome P450cam monooxygenase system in the cell-like aqueous compartments of water-in-oil emulsions (2005), J. Biosci. Bioeng., 99, 12-17.
Organisms: Escherichia coli, Escherichia coli JM109
Substrates and products: glycerol + NAD+ -> dihydroxyacetone + NADH + H+ [Escherichia coli, Escherichia coli JM109]
Cloning: expression in Escherichia coli BL21(DE3)pLysS as His-tag fusion protein [Escherichia coli]
Purification: to homogeneity by anion exchange chromatography and Ni-affinity chromatography [Escherichia coli]

Soemphol, W.; Adachi, O.; Matsushita, K.; Toyama, H. Distinct physiological roles of two membrane-bound dehydrogenases responsible for D-sorbitol oxidation in Gluconobacter frateurii (2008), Biosci. Biotechnol. Biochem., 72, 842-850.
Organisms: Gluconobacter frateurii, Gluconobacter frateurii THD32
Natural substrates and products: PQQ-GLDH plays a major role in L-sorbose production [Gluconobacter frateurii, Gluconobacter frateurii THD32]
Substrates and products: D-sorbitol + acceptor -> L-sorbose + reduced acceptor [Gluconobacter frateurii, Gluconobacter frateurii THD32]
Localisation: membrane (bound to) [Gluconobacter frateurii]

Saichana, I.; Moonmangmee, D.; Adachi, O.; Matsushita, K.; Toyama, H. Screening of thermotolerant Gluconobacter strains for production of 5-keto-D-gluconic acid and disruption of flavin adenine dinucleotide-containing D-gluconate dehydrogenase (2009), Appl. Environ. Microbiol., 75, 4240-4247.
Organisms: Gluconobacter sp., Gluconobacter sp. THE42
Natural substrates and products: broad substrate specificity but high regio- and stereospecificity [Gluconobacter sp., Gluconobacter sp. THE42]
Cofactors: pyrroloquinoline quinone [Gluconobacter sp.]
Metals and ions: Ca2+ [Gluconobacter sp.]

Hattori, H.; Yakushi, T.; Matsutani, M.; Moonmangmee, D.; Toyama, H.; Adachi, O.; Matsushita, K. High-temperature sorbose fermentation with thermotolerant Gluconobacter frateurii CHM43 and its mutant strain adapted to higher temperature (2012), Appl. Microbiol. Biotechnol., 95, 1531-1540.
Organisms: Gluconobacter frateurii, Gluconobacter frateurii CHM43, NBRC 101659
Natural substrates and products: (S)-2-hydroxyglutarate + pyrroloquinoline quinone -> 2-oxoglutarate + pyrroloquinoline quinol [Gluconobacter frateurii, Gluconobacter frateurii CHM43, NBRC 101659]
Substrates and products: (S)-2-hydroxyglutarate + pyrroloquinoline quinone -> 2-oxoglutarate + pyrroloquinoline quinol (coupling with 2,6-dichlorophenolindophenol) [Gluconobacter frateurii, Gluconobacter frateurii CHM43, NBRC 101659]; the enzyme shows ubiquinol-2 oxidase activity [Gluconobacter frateurii, Gluconobacter frateurii CHM43, NBRC 101659]
Cofactors: the enzyme is actvie with 2,6-dichlorophenolindophenol [Gluconobacter frateurii]; pyrroloquinoline quinone [Gluconobacter frateurii]
Metals and ions: Ca2+ (required) [Gluconobacter frateurii]
Function: metabolism (pyrroloquinoline quinone-dependent glycerol dehydrogenase is a primary dehydrogenase of the respiratory chain and responsible for L-sorbose production) [Gluconobacter frateurii]
Source tissue: temperature increase reduces the enzyme activity, which can be restored by pyroloquinoline quinone. Adaptation of the CHM43 strain at 38.5°C [Gluconobacter frateurii]
pH optimum: 6.5 (assay at) [Gluconobacter frateurii]
Temperature optimum: 25 °C (assay at) [Gluconobacter frateurii]
Temperature range: temperature increase reduces the enzyme activity, which can be restores by pyroloquinoline quinone. Adaptation of the CHM43 strain at 38.5°C [Gluconobacter frateurii]
Cloning: gene sldBA, DNA and amino acid sequence determination and analysis [Gluconobacter frateurii]

Habe, H.; Fukuoka, T.; Morita, T.; Kitamoto, D.; Yakushi, T.; Matsushita, K.; Sakaki, K. Disruption of the membrane-bound alcohol dehydrogenase-encoding gene improved glycerol use and dihydroxyacetone productivity in Gluconobacter oxydans (2010), Biosci. Biotechnol. Biochem., 74, 1391-1395.
Organisms: Gluconobacter oxydans, Gluconobacter oxydans NBRC12528
Natural substrates and products: (S)-2-hydroxyglutarate + pyrroloquinoline quinone -> 2-oxoglutarate + pyrroloquinoline quinol [Gluconobacter oxydans, Gluconobacter oxydans NBRC12528]; (S)-2-hydroxyglutarate + ubiquinone -> 2-oxoglutarate + ubiquinol [Gluconobacter oxydans, Gluconobacter oxydans NBRC12528]
Cofactors: pyrroloquinoline quinone [Gluconobacter oxydans]; ubiquinone [Gluconobacter oxydans]
Function: metabolism (the enzyme is involved in biosynthesis of dihydroxyacetone, disruption of the membrane-bound alcohol dehydrogenase-encoding gene improved glycerol use and dihydroxyacetone productivity in Gluconobacter oxydans, overview) [Gluconobacter oxydans]
Localisation: membrane (bound) [Gluconobacter oxydans]; the reactive center of th enzyme is orientated to the periplasmic space [Gluconobacter oxydans]

Habe, H.; Shimada, Y.; Fukuoka, T.; Kitamoto, D.; Itagaki, M.; Watanabe, K.; Yanagishita, H.; Yakushi, T.; Matsushita, K.; Sakaki, K. Use of a Gluconobacter frateurii mutant to prevent dihydroxyacetone accumulation during glyceric acid production from glycerol (2010), Biosci. Biotechnol. Biochem., 74, 2330-2332.
Organisms: Gluconobacter frateurii, Gluconobacter frateurii THD32
Variants: large subunit DELTAsldA mutant strain show much slower growth compared to the wild-type strain, phenotype, overview [Gluconobacter frateurii]
Cloning: genes sldB and sldA encoding the small and the large subunit of the enzyme [Gluconobacter frateurii]

Ano, Y.; Hours, R.A.; Akakabe, Y.; Kataoka, N.; Yakushi, T.; Matsushita, K.; Adachi, O. Membrane-bound glycerol dehydrogenase catalyzes oxidation of D-pentonates to 4-dehydro-D-pentonates, D-fructose to 5-dehydro-D-fructose, and D-psicose to 5-dehydro-D-psicose (2017), Biosci. Biotechnol. Biochem., 81, 411-418.
Organisms: Gluconobacter thailandicus, Gluconobacter thailandicus NBRC 3258
Substrates and products: D-arabitol + 2,6-dichlorophenolindophenol -> ? + reduced 2,6-dichlorophenolindophenol [Gluconobacter thailandicus, Gluconobacter thailandicus NBRC 3258]; D-arabonate + 2,6-dichlorophenolindophenol -> 4-dehydro-D-arabonate + reduced 2,6-dichlorophenolindophenol [Gluconobacter thailandicus, Gluconobacter thailandicus NBRC 3258]; D-erythronate + 2,6-dichlorophenolindophenol -> 3-dehydro-D-erythronate + reduced 2,6-dichlorophenolindophenol [Gluconobacter thailandicus, Gluconobacter thailandicus NBRC 3258]; D-fructose + oxidized 2,6-dichlorophenolindophenol -> 5-dehydro-D-fructose + reduced 2,6-dichlorophenolindophenol [Gluconobacter thailandicus, Gluconobacter thailandicus NBRC 3258]; D-psicose + 2,6-dichlorophenolindophenol -> 5-dehydro-D-psicose + reduced 2,6-dichlorophenolindophenol [Gluconobacter thailandicus, Gluconobacter thailandicus NBRC 3258]; D-ribitol + 2,6-dichlorophenolindophenol -> ? + reduced 2,6-dichlorophenolindophenol [Gluconobacter thailandicus]; D-ribonate + 2,6-dichlorophenolindophenol -> 4-dehydro-D-ribonate + reduced 2,6-dichlorophenolindophenol [Gluconobacter thailandicus]; D-sorbitol + 2,6-dichlorophenolindophenol -> ? + reduced 2,6-dichlorophenolindophenol [Gluconobacter thailandicus]; glycerol + 2,6-dichlorophenolindophenol -> glycerone + reduced 2,6-dichlorophenolindophenol [Gluconobacter thailandicus]; glycerol + phenazine methosulfate -> glycerone + reduced phenazine methosulfate [Gluconobacter thailandicus]; glycerol + potassium ferricyanide -> glycerone + potassium ferrocyanide [Gluconobacter thailandicus]
Cofactors: pyrroloquinoline quinone [Gluconobacter thailandicus]
Metals and ions: Ca2+ (activates) [Gluconobacter thailandicus]; Mg2+, Sr2+, Ba2+, and several kinds of lantanides do not activate the enzyme [Gluconobacter thailandicus]
Inhibitors (-): EDTA [Gluconobacter thailandicus]
Localisation: membrane [Gluconobacter thailandicus]
Subunits: x * 80000, SDS-PAGE [Gluconobacter thailandicus]
Molecular weight: 80000 Da (x * 80000, SDS-PAGE) [Gluconobacter thailandicus]
Purification: CM-Toyopearl C-650 column chromatography, and Sephadex G-200 gel filtration [Gluconobacter thailandicus]

Ano, Y.; Hours, R.; Akakabe, Y.; Kataoka, N.; Yakushi, T.; Matsushita, K.; Adachi, O. Membrane-bound glycerol dehydrogenase catalyzes oxidation of D-pentonates to 4-keto-D-pentonates, D-fructose to 5-keto-D-fructose, and D-psicose to 5-keto-D-psicose (2017), Biosci. Biotechnol. Biochem., 81, 411-418 .
Organisms: Gluconobacter thailandicus, Gluconobacter thailandicus NBRC 3255
Substrates and products: D-arabitol + 2,6-dichlorophenolindophenol -> D-xylulose + reduced 2,6-dichlorophenolindophenol [Gluconobacter thailandicus]; D-arabonate + 2,6-dichlorophenolindophenol -> 4-dehydro-D-arabonate + reduced 2,6-dichlorophenolindophenol [Gluconobacter thailandicus, Gluconobacter thailandicus NBRC 3255]; D-erythronate + 2,6-dichlorophenolindophenol -> 3-dehydro-D-erythronate + reduced 2,6-dichlorophenolindophenol [Gluconobacter thailandicus, Gluconobacter thailandicus NBRC 3255]; D-fructose + oxidized 2,6-dichlorophenolindophenol -> 5-dehydro-D-fructose + reduced 2,6-dichlorophenolindophenol [Gluconobacter thailandicus, Gluconobacter thailandicus NBRC 3255]; D-gluconate + 2,6-dichlorophenolindophenol -> 5-dehydro-D-gluconate + reduced 2,6-dichlorophenolindophenol [Gluconobacter thailandicus]; D-psicose + 2,6-dichlorophenolindophenol -> 5-dehydro-D-psicose + reduced 2,6-dichlorophenolindophenol [Gluconobacter thailandicus, Gluconobacter thailandicus NBRC 3255]; D-ribitol + 2,6-dichlorophenolindophenol -> ? + reduced 2,6-dichlorophenolindophenol [Gluconobacter thailandicus, Gluconobacter thailandicus NBRC 3255]; D-ribonate + 2,6-dichlorophenolindophenol -> 4-dehydro-D-ribonate + reduced 2,6-dichlorophenolindophenol [Gluconobacter thailandicus]; D-sorbitol + 2,6-dichlorophenolindophenol -> L-sorbose + reduced 2,6-dichlorophenolindophenol [Gluconobacter thailandicus]; glycerol + 2,6-dichlorophenolindophenol -> dihydroxyacetone + reduced 2,6-dichlorophenolindophenol [Gluconobacter thailandicus]
Metals and ions: Ca2+ (EDTA-treated enzyme is reactivated to almost the original level by the addition of pyrroloquinoline quinone and Ca2+) [Gluconobacter thailandicus]; metallic ions, Mg2+, Sr2+, Ba2+, and several kinds of lantanides, are ineffective in reactivation of EDTA-trreated enzyme [Gluconobacter thailandicus]
Inhibitors (-): EDTA (treatment of the membrane fraction causes a clear decrease in D-pentonate 4-dehydrogenase activity, activity is reactivated to almost the original level by the addition of pyrroloquinoline quinone and Ca2+) [Gluconobacter thailandicus]
KM: 9.7 mM for D-ribonate (pH 5.0, 25°C) [Gluconobacter thailandicus]; 10.5 mM for D-arabonate (pH 5.0, 25°C) [Gluconobacter thailandicus]
Localisation: membrane [Gluconobacter thailandicus]
Subunits: x *14000, plus x * 80000, SDS-PAGE [Gluconobacter thailandicus]
pH optimum: 4 [Gluconobacter thailandicus]
Purification: n-octyl-beta-D-thioglucoside, n-octyl-beta-D-glucoside, Mydol 10, and Mydol 12 are effective detergents to solubilize the enzyme [Gluconobacter thailandicus]

Enzyme: EC 1.1.99.22: glycerol dehydrogenase (acceptor).
Synonyms: 5-keto-D-gluconate-producing enzyme, D-sorbitol dehydrogenase subunit SldA, GLD, GLDH, glycerol dehydrogenase, More, NBRC3255_0235, PQQ-dependent GLDH, PQQ-GLDH, PQQ-SLDH, pyrroloquinoline quinone-dependent glycerol dehydrogenase, quinone-dependent glycerol dehydrogenase
BRENDA pathways: degradation of sugar alcohols
KEGG pathways: Glycerolipid metabolism
MetaCyc pathways: cytidine-5'-diphosphate-glycerol biosynthesis; glycerol degradation II; glycerol degradation V
Ameyama 1985, Protein: maximum activity at the end of exponential growth phase, activity occurs in various Gluconobacter species, such as Gluconobacter cerinus, Gluconobacter gluconicus, Gluconobacter suboxydans and Gluconobacter albidus [Gluconobacter oxydans, Gluconobacter oxydans IFO 3260]
Ameyama 1985, Names used: could be identical with non-purified EC 1.1.2.2 or D-arabitol dehydrogenase [Gluconobacter oxydans]
Matsushita 2003, Protein: identical with D-sorbitol dehydrogenase, EC1.1.99.21, and D-arabitol dehydrogenase, EC1.1.1.11
Ichinose 2005, Names used: GLD [Escherichia coli]; glycerol dehydrogenase [Escherichia coli]
Michizoe 2005, Names used: GLD [Escherichia coli]; glycerol dehydrogenase [Escherichia coli]
Soemphol 2008, Protein: THD32 [Gluconobacter frateurii, Gluconobacter frateurii THD32]
Soemphol 2008, Names used: PQQ-GLDH [Gluconobacter frateurii]; quinone-dependent glycerol dehydrogenase [Gluconobacter frateurii]
Saichana 2009, Names used: 5-keto-D-gluconate-producing enzyme [Gluconobacter sp.]; glycerol dehydrogenase [Gluconobacter sp.]
Hattori 2012, Protein: gene sldBA [Gluconobacter frateurii, Gluconobacter frateurii CHM43, NBRC 101659]
Hattori 2012, Names used: PQQ-dependent GLDH [Gluconobacter frateurii]; pyrroloquinoline quinone-dependent glycerol dehydrogenase [Gluconobacter frateurii]
Habe 2010a, Names used: PQQ-GLDH [Gluconobacter oxydans]; pyrroloquinoline quinone-dependent glycerol dehydrogenase [Gluconobacter oxydans]
Habe 2010b, Protein: genes sldB and sldA encoding the small and the large subunit of the enzyme [Gluconobacter frateurii, Gluconobacter frateurii THD32]
Habe 2010b, Names used: glycerol dehydrogenase [Gluconobacter frateurii]; PQQ-GLDH [Gluconobacter frateurii]; PQQ-SLDH [Gluconobacter frateurii]
Ano 2017a, Names used: D-pentonate 4-dehydrogenase [Gluconobacter thailandicus]; GLDH [Gluconobacter thailandicus]
Ano 2017b, Protein: M9MJR9 [Gluconobacter thailandicus, Gluconobacter thailandicus NBRC 3255]
Ano 2017b, Names used: D-sorbitol dehydrogenase subunit SldA [Gluconobacter thailandicus]; GLDH [Gluconobacter thailandicus]; NBRC3255_0235 [Gluconobacter thailandicus]